Protein: WAC (WW domain containing adaptor with coiled-coil)
Species: Homo sapiens
Database: PhosphoSitePlus regulatory sites
Protein type: Adaptor/scaffold
UniProt: Q9BTA9

Modified sites with a known effect (4):
- T244 phosphorylation: AETHSSStPVQHPIK | function: molecular association, regulation; phosphorylation | process: cell cycle regulation | protein binding: PLK1 (induced) | PMID 30021153
- T457 phosphorylation: YVSPRIStPQTNTVP | function: molecular association, regulation; phosphorylation | process: cell cycle regulation | protein binding: PLK1 (induced) | PMID 30021153
- T471 phosphorylation: PIKPLIStPPVSSQP | function: molecular association, regulation; phosphorylation | process: cell cycle regulation | protein binding: PLK1 (induced) | PMID 30021153
- T482 phosphorylation: SSQPKVStPVVKQGP | function: molecular association, regulation; phosphorylation | process: cell cycle regulation | protein binding: PLK1 (induced) | PMID 30021153
